Compound: Urethane dimethacrylate
KEGG compound C15448
Also called: UDMA

## Properties
* Formula: C22H34N2O8(R1)(R2)

## Comment
* Generic compound
* R1 = CH3, R2 = H or R1 = H, R2 = CH3

## Cross-references
* CAS: 72869-86-4
* PubChem: 17396445
* ChEBI: 79946
* NIKKAJI: J294.841I
